Nts (MGI:MGI:1328351)
Organism: Mus musculus
Type: Gene Ontology causal activity model

Annotated activities:
- Nts has neuropeptide hormone activity [author statement supported by traceable reference: PMID 10390649]